Pathway figure: Genetic deletion of lipid biosynthetic and metabolic enzymes on adipocyte metabolism
Paper: Lipid remodeling of adipose tissue in metabolic health and disease. Yoon Keun Cho, et al. Exp Mol Med. 2023 Sep;55(9):NA. PMC10545718, F2
Automatic matches of the figure's words to Homo sapiens gene names (unchecked): TMEM86A, ORMDL3, PDE3B, TG, CD36

Caption: Enzymes and pathways involved in plasmalogen metabolism: TMEM86A has lysoplasmalogenase activity in adipocytes. Inhibiting the activity of TMEM86A leads to an increase in lysoplasmalogen and plasmalogen. LPE P-18:0, a lysoplasmalogen species, suppresses PDE3B activity, elevating intracellular cAMP levels. Increased levels of intracellular cAMP activate the PKA signaling pathway and induce lipolysis by phosphorylating HSL accompanied by enhanced thermogenesis. Enzymes and pathways involved in ceramide biosynthesis: Genetic abrogation of Sptlc2 and Ormdl3 regulates ceramide biosynthesis. Ceramides alleviate GLUT4 translocation via inhibition of AKT signaling, attenuate CD36 translocation, and suppress the activity of HSL, leading to impaired glucose tolerance, fatty acid uptake, and thermogenesis.
